ARCN1: innate immunity interactions
Curated in InnateDB. Organism: Homo sapiens.

- RNF2 (RING1B) physically associates with ARCN1 (physical association). coimmunoprecipitation, epithelial cell, prostate gland, PMID 24457600